CTAG1A (Homo sapiens): relations recorded in Comparative Toxicogenomics Database
This database curates links between chemicals and genes. Its gene-to-gene pairs are inferred by rule, often only because both genes are linked to the same chemical, so the cited papers may not show a direct effect.

CTAG1A is affected by CGP 52608 [PMID 28238834]; Resveratrol [PMID 23557933]; benzo[a]pyrene [PMID 22316170]; butanal [PMID 26079696]; copper(II) sulfate [PMID 19549813]; propanal [PMID 26079696]; silicon dioxide [PMID 23806026]; valproic acid [PMID 29154799].
CTAG1A is in a complex with RORA.